Model for ERN Factor–Mediated Regulation of Early Nodulin Gene Expression in M
AP2-ERF Transcription Factors Mediate Nod Factor–Dependent Mt ENOD11 Activation in Root Hairs via a Novel cis-Regulatory Motif. Andry Andriankaja, et al. Plant Cell. 2007 Sep;19(9):2866-2885. PMC2048698, F9

Model for ERN Factor–Mediated Regulation of Early Nodulin Gene Expression in M. truncatula Root Hairs.In the absence of the rhizobial partner, we propose that constitutive binding of ERN3 to the NF box sequence represses Mt ENOD11 gene expression in the root epidermis (A). During the early preinfection stages of the symbiotic association (B), NFs secreted by S. meliloti are perceived and transduced by the NFP-dependent NF signaling pathway. Transcription activation and accumulation of the ERN1/2 activators, probably accompanied by modifications of ERN3 protein levels/activities, lead to transactivation of the Mt ENOD11 gene in root hairs via the NF box regulatory unit (B). Upon bacterial root infection, de novo accumulation of active ERN3 presumably leads to the progressive repression of ERN1/ERN2 transcription activities.
